Data on one enzyme class from the literature (BRENDA) (part 4 of 8)

KM (continued):
- 0.88 mM for sn-glycerol 3-phosphate (pH 8.0, 37°C, euthermic G3PDH enzyme); Urocitellus richardsonii [Ruberto 2016]
- 0.909 mM for glycerol 3-phosphate; Oryctolagus cuniculus [McLoughlin 1978]
- 1.17 mM for sn-glycerol 3-phosphate (enzyme from hibernating animal, at pH 7.5 and 37°C); Urocitellus richardsonii [Ruberto 2016]
- 1.17 mM for sn-glycerol 3-phosphate (pH 7.5, 37°C, hibernation G3PDH enzyme); Urocitellus richardsonii [Ruberto 2016]
- 1.2 mM for DL-glycerol-3-phosphate (standard deviation 0.5 mM); Debaryomyces hansenii [Nilsson 1990]
- 1.5 mM for glycerone phosphate (mutant R269A/N270A, pH 7.5, 25°C); Homo sapiens [Reyes 2016a]
- 1.51 mM for sn-glycerol 3-phosphate (enzyme from euthermic animal, at pH 7.5 and 5°C); Urocitellus richardsonii [Ruberto 2016]
- 1.51 mM for sn-glycerol 3-phosphate (pH 7.5, 5°C, euthermic G3PDH enzyme); Urocitellus richardsonii [Ruberto 2016]
- 1.56 mM for sn-glycerol 3-phosphate (enzyme from hibernating animal, at pH 8.0 and 37°C); Urocitellus richardsonii [Ruberto 2016]
- 1.56 mM for sn-glycerol 3-phosphate (pH 8.0, 37°C, hibernation G3PDH enzyme); Urocitellus richardsonii [Ruberto 2016]
- 1.6 mM for glycerol phosphate; Spinacia oleracea [Santora 1979]
- 1.61 mM for sn-glycerol 3-phosphate (enzyme from hibernating animal, at pH 8.0 and 22°C); Urocitellus richardsonii [Ruberto 2016]
- 1.61 mM for sn-glycerol 3-phosphate (pH 8.0, 22°C, hibernation G3PDH enzyme); Urocitellus richardsonii [Ruberto 2016]
- 1.7 mM for glycerol-3-phosphate; Leishmania mexicana [Marche 2000]
- 1.89 mM for glycerol 3-phosphate (alpha-GPDHs, standard deviation 0.25 mM); Drosophila virilis [Narise 1980]
- 137 mM for glycerone phosphate (pH 9.0, 25°C); Jaculus orientalis [Berrada 2002]
- 15 mM for dihydroxyacetone phosphate (mutant enzyme R269A/N270A, at pH 7.5 and 25°C); Homo sapiens [Reyes 2016a]
- 2 mM for glycerol 3-phosphate; Gallus gallus [White 1975]
- 2.25 mM for glycerol-3-phosphate; Trypanosoma brucei [Marche 2000]
- 2.3 mM for L-glycerol-3-phosphate (pH 10.0, 25°C); Eidolon helvum [Agboola 2003]
- 2.5 mM for glycerone phosphate (mutant N270A, pH 7.5, 25°C); Homo sapiens [Reyes 2016a]
- 25 mM for dihydroxyacetone phosphate (mutant enzyme N270A, at pH 7.5 and 25°C); Homo sapiens [Reyes 2016a]
- 3.39 mM for alpha-glycerophosphate (liver); Coturnix japonica [Yamada 1972]
- 3.9 mM for L-glycerol-3-phosphate (pH 7.5, 25°C); Eidolon helvum [Agboola 2003]
- 316 mM for NAD+ (pH 7.6, 25°C); Jaculus orientalis [Berrada 2002]
- 32.4 mM for NADH (pH 9.0, 25°C); Jaculus orientalis [Berrada 2002]
- 34 mM for glycerol-3-phosphate (isoform Gut2, pH 6.8); Saccharomyces cerevisiae [Pahlman 2002]
- 469 mM for sn-glycerol 3-phosphate (pH 7.6, 25°C); Jaculus orientalis [Berrada 2002]
- 5.7 mM for dihydroxyacetone phosphate (mutant enzyme R269A, at pH 7.5 and 25°C); Homo sapiens [Reyes 2016a]
- 5.7 mM for glycerone phosphate (mutant R269A, pH 7.5, 25°C); Homo sapiens [Reyes 2016a]
- for alpha-glycerophosphate (Km values from five different isoelectric focused components); Coturnix japonica [Yamada 1972]

kcat:
- 0.00028 s-1 for dihydroxyacetone phosphate (mutant enzyme R269A/N270A, at pH 7.5 and 25°C); Homo sapiens [Reyes 2016a]
- 0.00028 s-1 for glycerone phosphate (mutant R269A/N270A, pH 7.5, 25°C); Homo sapiens [Reyes 2016a]
- 0.0059 s-1 for dihydroxyacetone phosphate (mutant enzyme R269A, at pH 7.5 and 25°C); Homo sapiens [Reyes 2016a]
- 0.0059 s-1 for glycerone phosphate (mutant R269A, pH 7.5, 25°C); Homo sapiens [Reyes 2016a]
- 188 s-1 for dihydroxyacetone phosphate (per subunit of 33500 Da); Ceratitis capitata [Fernandez-Sousa 1977]
- 19000 s-1 for glycerone phosphate (pH 7.5, 25°C); Eidolon helvum [Agboola 2003]
- 240 s-1 for dihydroxyacetone phosphate (wild type enzyme, at pH 7.5 and 25°C); Homo sapiens [Reyes 2016a]
- 240 s-1 for glycerone phosphate (wild-type enzyme, pH 7.5, 25°C); Homo sapiens [Reyes 2016a]
- 32 s-1 for sn-glycerol 3-phosphate (per subunit of 33500 Da); Ceratitis capitata [Fernandez-Sousa 1977]
- 345 s-1 for dihydroxyacetone phosphate (reduction of synthetic dihydroxyacetone phosphate, 20°C, pH 7, rabbit muscle); Oryctolagus cuniculus [Baranowski 1963]
- 390 s-1 for dihydroxyacetone phosphate (reduction of synthetic dihydroxyacetone phosphate, 20°C, pH 7, rabbit muscle, under conditions where competitive inhibition by fructose 1,6-diphosphate are not excluded); Oryctolagus cuniculus [Baranowski 1963]
- 51 s-1 for L-glycerol-3-phosphate (pH 7.5, 25°C); Eidolon helvum [Agboola 2003]
- 78 s-1 for L-glycerol-3-phosphate (pH 10.0, 25°C); Eidolon helvum [Agboola 2003]
- 9 s-1 for dihydroxyacetone phosphate (mutant enzyme N270A, at pH 7.5 and 25°C); Homo sapiens [Reyes 2016a]
- 9 s-1 for glycerone phosphate (mutant N270A, pH 7.5, 25°C); Homo sapiens [Reyes 2016a]

kcat/KM:
- 0.000003 mM-1 s-1 for glycolaldehyde (mutant enzyme R269A, at pH 7.5 and 25°C); Homo sapiens [Reyes 2016a]
- 0.000003 mM-1 s-1 for glycolaldehyde (mutant enzyme R269A/N270A, at pH 7.5 and 25°C); Homo sapiens [Reyes 2016a]
- 0.00019 mM-1 s-1 for glycerone phosphate (mutant R269A/N270A, pH 7.5, 25°C); Homo sapiens [Reyes 2016a]
- 0.001 mM-1 s-1 for dihydroxyacetone phosphate (mutant enzyme R269A, at pH 7.5 and 25°C); Homo sapiens [Reyes 2016a]
- 0.001 mM-1 s-1 for glycerone phosphate (mutant R269A, pH 7.5, 25°C); Homo sapiens [Reyes 2016a]
- 0.002 mM-1 s-1 for glycolaldehyde (mutant enzyme N270A, at pH 7.5 and 25°C); Homo sapiens [Reyes 2016a]
- 0.17 mM-1 s-1 for dihydroxyacetone phosphate (mutant enzyme R269A/N270A, at pH 7.5 and 25°C); Homo sapiens [Reyes 2016a]
- 0.36 mM-1 s-1 for dihydroxyacetone phosphate (mutant enzyme N270A, at pH 7.5 and 25°C); Homo sapiens [Reyes 2016a]
- 0.5 mM-1 s-1 for glycolaldehyde (wild type enzyme, at pH 7.5 and 25°C); Homo sapiens [Reyes 2016a]
- 2000 mM-1 s-1 for glycolaldehyde (mutant N270A, pH 7.5, 25°C); Homo sapiens [Reyes 2016a]
- 3 mM-1 s-1 for glycolaldehyde (mutant R269A, pH 7.5, 25°C); Homo sapiens [Reyes 2016a]
- 3 mM-1 s-1 for glycolaldehyde (mutant R269A/N270A, pH 7.5, 25°C); Homo sapiens [Reyes 2016a]
- 3.6 mM-1 s-1 for glycerone phosphate (mutant N270A, pH 7.5, 25°C); Homo sapiens [Reyes 2016a]
- 4600 mM-1 s-1 for dihydroxyacetone phosphate (wild type enzyme, at pH 7.5 and 25°C); Homo sapiens [Reyes 2016a]
- 4615 mM-1 s-1 for glycerone phosphate (wild-type enzyme, pH 7.5, 25°C); Homo sapiens [Reyes 2016a]
- 50 mM-1 s-1 for glycolaldehyde (wild-type enzyme, pH 7.5, 25°C); Homo sapiens [Reyes 2016a]

Specific activity:
- activities with the different isozymes at different temperatures, overview; Cynomys ludovicianus [de la Roche 2012]
- 0.0009 µmol/min/mg (crude enzyme extract, pH 8.5, 30°C); Wickerhamiella versatilis [Mizushima 2016]
- 0.00147 µmol/min/mg (crude enzyme extract, pH 8.5, 30°C); Wickerhamiella versatilis [Mizushima 2016]
- 0.028 µmol/min/mg; Aspergillus nidulans [Fillinger 2001]
- 103.5 µmol/min/mg; Drosophila melanogaster [Collier 1976]
- 115 µmol/min/mg (heart); Oryctolagus cuniculus [Ostro 1977]
- 119 µmol/min/mg (62 units/mg calculated by using protein concentration determined by dry-weight measurements); Oryctolagus cuniculus [Bentley 1973]
- 120 µmol/min/mg (pH 7.5, 25°C); Eidolon helvum [Agboola 2003]
- 123 µmol/min/mg (isozyme P-IV, liver); Coturnix japonica [Yamada 1972]
- 152.4 µmol/min/mg; Rattus norvegicus [McGinnis 1974]
- 154 µmol/min/mg; Leishmania mexicana [Marche 2000]
- 156 µmol/min/mg (isozyme GPDH-3); Drosophila melanogaster [Niesel 1980, Niesel 1982]
- 158 µmol/min/mg; Saccharomyces cerevisiae [Merkel 1982]
- 162 µmol/min/mg (isozyme I5.9); Oryctolagus cuniculus [Kornbluth 1979]
- 170 µmol/min/mg (standard deviation 45 units/mg); Trypanosoma brucei [Misset 1986]
- 179.8 µmol/min/mg (isozyme GPDH-1); Drosophila melanogaster [Niesel 1980, Niesel 1982]
- 180 µmol/min/mg (mammary gland); Oryctolagus cuniculus [Ostro 1977]
- 198.9 µmol/min/mg; Ceratitis capitata [Fernandez-Sousa 1977]
- 2.174 µmol/min/mg (purified euthermic G3PDH enzyme, pH 8.0, 22°C); Urocitellus richardsonii [Ruberto 2016]
- 2.9 µmol/min/mg (purified hibernator G3PDH enzyme, pH 8.0, 22°C); Urocitellus richardsonii [Ruberto 2016]
- 200 µmol/min/mg; Debaryomyces hansenii [Nilsson 1990]
- 234 µmol/min/mg (adipose tissue,147 units/mg refer to protein determination by Kjeldahl nitrogen analysis); Oryctolagus cuniculus [Warkentin 1973]
- 2396 µmol/min/mg (isoform Gut2, pH 6.8); Saccharomyces cerevisiae [Pahlman 2002]
- 250 µmol/min/mg; Homo sapiens [Koekemoer 1995]
- 253 µmol/min/mg (isozyme P-II, liver); Coturnix japonica [Yamada 1972]
- 257 µmol/min/mg (purified enzyme, from liver, pH 8.5, 25°C); Cynomys ludovicianus [de la Roche 2012]
- 282 µmol/min/mg (purified enzyme, from muscle, pH 8.5, 25°C); Cynomys ludovicianus [de la Roche 2012]
- 295 µmol/min/mg; Oryctolagus cuniculus [McLoughlin 1978]
- 310 µmol/min/mg; Gallus gallus [White 1975]
- 33 µmol/min/mg (isozyme P-V, liver); Coturnix japonica [Yamada 1972]
- 34 µmol/min/mg; Chlamydomonas reinhardtii [Kloeck 1989]
- 340 µmol/min/mg; Apis mellifera [Fink 1975]
- 37.5 µmol/min/mg; Spinacia oleracea [Santora 1979]
- 41.1 µmol/min/mg; Saccharomyces cerevisiae [Albertyn 1992]
- 50.1 µmol/min/mg; Saccharomyces cerevisiae [Cai 1996]
- 53.6 µmol/min/mg (pH 7.6, 25°C); Jaculus orientalis [Berrada 2002]
- 55.6 µmol/min/mg (pH 9.0, 25°C); Jaculus orientalis [Berrada 2002]
- 7.1 µmol/min/mg (standard deviation 0.2, crude preparation, testes); Coturnix japonica [Yamada 1972]
- 70.7 µmol/min/mg (standard deviation 5.1, crude preparation, liver); Coturnix japonica [Yamada 1972]
- 71.8 µmol/min/mg; Drosophila virilis [Narise 1980]
- 77 µmol/min/mg (isozyme I6.5, after affinity chromatography, after preparative isoelectric-focusing: 175 units/mg); Oryctolagus cuniculus [Kornbluth 1979]
- 80 µmol/min/mg (estimated); Trypanosoma brucei [Kohl 1996]
- 806 µmol/min/mg (isozyme P-III, liver); Coturnix japonica [Yamada 1972]
- 88.2 µmol/min/mg; Homo sapiens [Zolnierowicz 1986]
- 96 µmol/min/mg (isozyme P-I, liver); Coturnix japonica [Yamada 1972]

Function:
- structure-function analysis of wild-type and mutant enzymes, overview; Homo sapiens [Reyes 2016a]
- three-dimensional structure modeling of enzyme G3PDH to identify the potential phosphorylation site (83Tyr) responsible for the differential phosphorylation between euthermic and hibernator G3PDH. Structural and functional changes in G3PDH support the enzyme's function at a low core body temperature experienced during the species hibernating season; Urocitellus richardsonii [Ruberto 2016]
- when Dunaliella salina is cultured chronically at various salinities, the accumulation of single cell glycerol increases with increased salinity, Dunaliella salina also can rapidly decrease or increase single cell glycerol contents to adapt to hypoosmotic or hyperosmotic shock; Dunaliella salina [Chen 2011]
- evolution (Gpd1p from Saccharomyces kudriavzevii presented five conserved amino acid replacements compared to Saccharomyces cerevisiae (Ala31Ile, Ile67leu, Glu76Asp, Asp142Asn and Ser143Pro) out of 391 total residues, corresponding to an identity of 98.7%); Saccharomyces cerevisiae, Saccharomyces kudriavzevii [Oliveira 2014]
- evolution (structural and phylogenetic comparisons reveal four main structure types among the five families of glycerol-3-phosphate and glycerol-1-phosphate dehydrogenases, overview); Saccharomyces cerevisiae [Alarcon 2012]
- evolution (the intronless genes Cagpd1 and Cagpd2, encoding the two isozymes of the organism, are both predicted to encode a 378 amino acid polypeptide, and the deduced amino acid sequences mutually show 76% identity. Genes Cagpd1 and Cagpd2 are located tandemly in a locus of genomic DNA within a 262 bp interval); Wickerhamiella versatilis [Mizushima 2016]
- malfunction (Drosophila GPDH-1-null mutants cannot fly); Drosophila melanogaster [Carmon 2010]
- malfunction (mutation N270A results in a 7.7 kcal/mol decrease in the intrinsic phosphodianion binding energy, which is larger than the 5.6 kcal/mol effect of the mutation on the stability of the transition state for reduction of DHAP. A 2.2 kcal/mol stabilization of the transition state for unactivated hydride transfer to the truncated substrate glycolaldehyde, and a change in the effect of phosphite dianion on GPDH-catalyzed reduction of glycolaldehyde, from strongly activating to inhibiting. The N270A mutation breaks the network of hydrogen bonding side chains, Asn270, Thr264, Asn205, Lys204, Asp260, and Lys120, which connect the dianion activation and catalytic sites of GPDH. The disruption dramatically alters the performance of GPDH at these sites); Homo sapiens [Reyes 2016a]
- metabolism (Gpd1p is the flux controlling enzyme in the glycerol biosynthetic pathway); Saccharomyces cerevisiae [Oliveira 2014]
- metabolism (Saccharomyces kudriavzevii has changed the metabolism to promote the branch of the glycolytic pathway involved in glycerol production to adapt to low temperature environments and maintain the NAD+/NADH ratio in alcoholic fermentations. Gpd1p is the flux controlling enzyme in the glycerol biosynthetic pathway); Saccharomyces kudriavzevii [Oliveira 2014]
- metabolism (glycerol-3-phosphate dehydrogenase (G3PDH) is a key enzyme in the pathway of glycerol synthesis, which converts dihydroxyacetone phosphate (DHAP) to glycerol-3-phosphate); Dunaliella salina [Cai 2013]
- metabolism (glycerol-3-phosphate dehydrogenase is a key enzyme in the pathway of glycerol synthesis, which converts dihydroxyacetone phosphate to glycerol-3-phosphate); Dunaliella salina [Chen 2011]
- metabolism (isoform G3PD1 plays an important role during fatty acid accumulation in Mortierelle alpine); Mortierella alpina [Yang 2017]
- metabolism (the enzyme is a key enzyme in the glycerol biosynthesis pathway); Wickerhamiella versatilis [Mizushima 2016]
- metabolism (the interconversion of glycerol 3-phosphate and dihydroxyacetone phosphate by glycerol-3-phosphate dehydrogenases provides a link between carbohydrate and lipid metabolism. Glycerol 3-phosphate from the breakdown of phospholipids and triglycerides (via glycerol kinase) is converted into the glycolysis intermediate dihydroxyacetone phosphate, while the reverse reaction produces glycerol 3-phosphate, which is required for the synthesis of triglycerides and phospholipids); Saccharomyces cerevisiae [Alarcon 2012]
- physiological function (Camelina sativa coexpressing Arabidopsis thaliana diacylglycerol acyltransferase1 (DGAT1) and yeast cytosolic glycerol-3-phosphate dehydrogenase (GPD1) genes exhibit up to 13% higher seed oil content and up to 52% increase in seed mass compared to wild-type plants. DGAT1- and GDP1-coexpressing lines show significantly higher seed and oil yields on a dry weight basis than the wild-type controls or plants expressing DGAT1 and GPD1 alone. The oil harvest index (g oil per g total dry matter) for DGTA1- and GPD1-coexpressing lines is almost twofold higher as compared to wild type and the lines expressing DGAT1 and GPD1 alone); Saccharomyces cerevisiae [Chhikara 2018]
- physiological function (G3PDH is an important locus in fuel catabolism in hibernating species); Cynomys ludovicianus [de la Roche 2012]
- physiological function (GPDH-1 in the cytoplasm and a glycerophosphate oxidase in the mitochondrion cooperate in Drosophila flight muscles to generate the ATP needed for muscle contraction); Drosophila melanogaster [Carmon 2010]
- physiological function (GPDH1 regulates larval NAD+/NADH redox balance and ATP levels. Larvae lacking both lactate dehydrogenase and G3P dehydrogenase (GPDH1) exhibit growth defects, synthetic lethality and decreased glycolytic flux, simultaneous loss of LDH and GPDH1 disrupts ATP homeostasis and glycolytic flux); Drosophila melanogaster [Li 2019]
- physiological function (exogenous expression of GPD1 in human MCF-7 and MDA-MB-231 breast cancer cells significantly inhibits cell proliferation, migration, and invasion); Homo sapiens [Zhou 2017]
- physiological function (glycerol 3-phosphate dehydrogenase plays an important role in the energy metabolism and nutrition metabolism); Clonorchis sinensis [Fan 2011]
- physiological function (glycerol is increased in Saccharomyces kudriavzevii mainly due to increased Vmax of the Gpd1p enzyme); Saccharomyces kudriavzevii [Oliveira 2014]
- physiological function (in spermatozoa from homozygous Gpd2 deletion mice, in the absence of Gpd2, hyperactivation and acrosome reaction are significantly altered, and a few changes in protein tyrosine phosphorylation are also observed during capacitation. GPD2 activity is required for generation of reactive oxygen species in mouse spermatozoa during capacitation, failing which, capacitation is impaired); Mus musculus [Kota 2010]
- physiological function (isoform GPDH-1 is involved in flight metabolism); Triatoma infestans [Stroppa 2014]
- physiological function (isoform GPDH-2 provides lipid precursors); Triatoma infestans [Stroppa 2014]
- physiological function (isoform GPDH2 is involved in glycerol synthesis and osmotic stress tolerance); Chlamydomonas reinhardtii [Casais-Molina 2016]
- physiological function (isoform GPDH3 is involved in glycerol synthesis and osmotic stress tolerance); Chlamydomonas reinhardtii [Casais-Molina 2016]
- physiological function (no change in G3PDH activity is observed under salt stress of 0.5 M NaCl, while significant increase in G3PDH activity is observed at high salt concentration of 1.5 M NaCl. G3PDH activity is suppressed at all growth phases of the organism under temperature stress of 20°C and 40°C. No significant change in G3PDH activity is observed at mid log/stationary phase of growth under pH stress condition. At late stationary phase of growth, G3PDH activity increases with decrease in pH of the medium as compared to control); Debaryomyces nepalensis [Kumar 2011]
- physiological function (role for Asn270 in glycerol 3-phosphate dehydrogenase-catalyzed hydride transfer); Homo sapiens [Reyes 2016a]
- physiological function (the cytosolic activity of glycerol-3-phosphate dehydrogenase 1 plays an important role in the synthesis of triacylglycerol and in the transport of reducing equivalents from the cytosol to mitochondria); Sus scrofa [Gao 2011]
- physiological function (the enzyme catalyzes the formation of glycerol 3-phosphate, the backbone of many membrane lipids. Overexpression of plastidic enzyme G3pDH enhances biosynthesis of plastid-localized lipids in rice, and photosynthetic efficiency is enhanced in the transgenic plants); Arabidopsis thaliana [Singh 2016]
- physiological function (the enzyme is important for osmotolerance); Saccharomyces cerevisiae [Guadalupe-Medina 2014]
- physiological function (the enzyme is involved in osmotic stress response); Wickerhamiella versatilis [Mizushima 2016]
- physiological function (the enzyme plays an essential role in glycerolipid metabolism and in response to various stresses in different species); Zea mays [Zhao 2018]
- physiological function (the glycerol-DHAP cycle pathway, which is driven by enzyme G3PDH, is considered as the rate-limiting enzyme to regulate the glycerol level under osmotic shocks); Dunaliella salina [Cai 2013]
- physiological function (the hibernating form of G3PDH from the liver of Richardson's ground squirrels maintains better functionality at low temperatures and has greater temperature stability. These properties help sustain G3PDH function over the wide range of body temperatures experienced by the species as they cycle though torpor-arousal bouts over the hibernating season); Urocitellus richardsonii [Ruberto 2016]
- physiological function (the interconversion of glycerol 3-phosphate and dihydroxyacetone phosphate by glycerol-3-phosphate dehydrogenases provides Saccharomyces cerevisiae with protection against osmotic and anoxic stress. The concerted action of cytosolic (NAD+-dependent) G3PDHs and membrane-bound (FAD-dependent) G3PDHs transfers reducing equivalents from cytosolic NADH into the electron-transport chain of both bacteria and mitochondria); Saccharomyces cerevisiae [Alarcon 2012]
- physiological function (two glycerol 3-phosphate dehydrogenase isozymes from Candida versatilis SN-18 play an important role in glycerol biosynthesis under osmotic stress. The enzyme is involved in osmotic stress response); Wickerhamiella versatilis [Mizushima 2016]

Enzyme: EC 1.1.1.8: glycerol-3-phosphate dehydrogenase (NAD+).

References:
[Misset 1986] Misset, O.; Bos, O.J.M.; Opperdoes, F.R. Glycolytic enzymes of Trypanosoma brucei. Simultaneous purification, intraglycosomal concentrations and physical properties (1986), Eur. J. Biochem., 157, 441-453.
[Albertyn 1992] Albertyn, J.; Van Tonder, A.; Prior, B.A. Purification and characterization of glycerol-3-phosphate dehydrogenase of Saccharomyces cerevisiae (1992), FEBS Lett., 308, 130-132.
[Baranowski 1963] Baranowski, T. alpha-Glycerophosphate dehydrogenase (1963), The Enzymes, 2nd Ed. (Boyer, P. D. , Lardy, H. , Myrbäck, K. , eds. ), 7, 85-96.
[Yamada 1972] Yamada, M. Studies on L-glycerol-3-phosphate dehydrogenases in Japanese quail, Coturnix coturnix japonica. I. Multiple components and some enzymatic properties of nicotinamide adenine dinucleotide-linked L-glycerol-3-phosphate dehydrogenase from liver and testes (1972), J. Biochem., 72, 1081-1086.
[Bentley 1973] Bentley, P.; Dickinson, F.M.; Jones, I.G. Purification and properties of rabbit muscle L-glycerol 3-phosphate dehydrogenase (1973), Biochem. J., 135, 853-859.
[Warkentin 1973] Warkentin, D.L.; Fondy, T.P. Isolation and characterization of cytoplasmic L-glycerol-3-phosphate dehydrogenase from rabbit renal adipose tissue and its comparison with the skeletal muscle enzyme (1973), Eur. J. Biochem., 36, 97-109.
[McGinnis 1974] McGinnis, J.F.; DeVellis, J. Purification and characterization of rat brain glycerol phosphate dehydrogenase (1974), Biochim. Biophys. Acta, 364, 17-27.
[Fink 1975] Fink, S.C.; Brosemer, R.W. Glycerol-3-phosphate dehydrogenase from the honey bee (1975), Methods Enzymol., 41B, 240-245.
[White 1975] White, H.B. Glycerol phosphate dehydrogenase of chicken breast muscle (1975), Methods Enzymol., 41B, 245-249.
[Collier 1976] Collier, G.E.; Sullivan, D.T.; MacIntyre, R.J. Purification of alpha-glycerophosphate dehydrogenase from Drosophila melanogaster (1976), Biochim. Biophys. Acta, 429, 316-323.
[Ostro 1977] Ostro, M.J.; Fondy, T.P. Isolation and characterization of multiple molecular forms of cytosolic NAD-linked glycerol-3-phosphate dehydrogenase from normal and neoplastic rabbit tissues (1977), J. Biol. Chem., 252, 5575-5583.
[Fernandez-Sousa 1977] Fernandez-Sousa, J.M.; Gavilanes, J.G.; Municio, A.M.; Perez-Aranda, A. L-glycerol-3-phosphate dehydrogenase from the insect Ceratitis capitata. Purfication, physicochemical and enzymic properties (1977), Biochim. Biophys. Acta, 481, 6-24.
[McLoughlin 1978] McLoughlin, D.J.; MacQuarrie, R. Purification and properties of the major isozymic form of cytoplasmic glycerol-3-phosphate dehydrogenase from rabbit liver (1978), Biochim. Biophys. Acta, 527, 204-211.
[Santora 1979] Santora, G.T.; Gee, R.; Tolbert, N.E. Isolation of a sn-glycerol 3-phosphate: NAD oxidoreductase from spinach leaves (1979), Arch. Biochem. Biophys., 196, 403-411.
[Kornbluth 1979] Kornbluth, R.; Tracy, P.S.; Fondy, T.P. Isoenzymic forms of NAD-linked glycerol-3-phosphate dehydrogenase from rabbit brain (1979), Biochim. Biophys. Acta, 568, 273-286.
[Niesel 1980] Niesel, D.W.; Bewley, G.C.; Miller, S.G.; Armstrong, F.B.; Lee, C.Y. Purification and structural analysis of the soluble sn-glycerol-3-phosphate dehydrogenase isozymes in Drosophila melanogaster (1980), J. Biol. Chem., 255, 4073-4080.
[Narise 1980] Narise, S. Purification and biochemical properties of allelic forms of cytoplasmic glycerol-3-phosphate dehydrogenase from Drosophila virilis (1980), Biochim. Biophys. Acta, 615, 289-298.
[Niesel 1982] Niesel, D.W.; Bewley, G.C.; Lee, C.Y.; Armstrong, F.B. sn-Glycerol-3-phospate dehydrogenase (soluble) from Drosophila melanogaster (1982), Methods Enzymol., 89, 296-301.
[Merkel 1982] Merkel, J.R.; Straume, M.; Sajer, S.A.; Hopfer, R.L. Purification and some properties of sn-glycerol-3-phosphate dehydrogenase from Saccharomyces cerevisiae (1982), Anal. Biochem., 122, 180-185.
[Zolnierowicz 1986] Zolnierowicz, S.; Swierczynski, J.; Zelewski, L. Isolation and properties of glycerol-3-phosphate oxidoreductase from human placenta (1986), Eur. J. Biochem., 154, 161-166.
[Kloeck 1989] Kloeck, G.; Kreuzberg, K. Kinetic properties of a sn-glycerol-3-phosphate dehydrogenase purified from the unicellular alga Chlamydomonas reinhardtii (1989), Biochim. Biophys. Acta, 991, 347-352.
[Nilsson 1990] Nilsson, A.; Adler, L. Purification and characterization of glycerol-3-phosphate dehydrogenase (NAD+) in the salt-tolerant yeast Debaryomyces hansenii (1990), Biochim. Biophys. Acta, 1034, 180-185.
[Fillinger 2001] Fillinger, S.; Ruijter, G.; Tamas, M.J.; Visser, J.; Thevelein, J.M.; d`Enfert, C. Molecular and physiological characterization of the NAD-dependent glycerol 3-phosphate dehydrogenase in the filamentous fungus Aspergillus nidulans (2001), Mol. Microbiol., 39, 145-157.
[Marche 2000] Marche, S.; Michels, P.A.M.; Opperdoes, F.R. Comparative study of Leishmania mexicana and trypanosoma brucei NAD-dependent glycerol-3-phosphate dehydrogenase (2000), Mol. Biochem. Parasitol., 106, 83-91.
[Kohl 1996] Kohl, L.; Drmota, T.; Do Thi, C.D.; Callens, M.; Van Beeumen, J.; Opperdoes, F.R.; Michels, P.A.M. Clonig and characterization of the NAD-linked glycerol-3-phosphate dehydrogenase of Trypanosoma brucei brucei and Leishmania mexicana mexicana and expression of the trypanosome enzyme in Escherichia coli (1996), Mol. Biochem. Parasitol., 76, 159-173.
[Cai 1996] Cai, J.; Pietzsch, M.; Theobald, U.; Rizzi, M. Fast purification and kinetic studies of the glycerol-3-phosphate dehydrogenase from the yeast Saccharomyces cerevisiae (1996), Biotechnology, 49, 19-27.
[Koekemoer 1995] Koekemoer, T.C.; Litthauer, D.; Oelofsen, W. Isolation and characterization of adipose tissue glycerol-3-phasphate dehydrogenase (1995), Int. J. Biochem. Cell Biol., 27, 625-632.
[Agboola 2003] Agboola, F.K.; Thomson, A.; Afolayan, A. Isolation and properties of cytoplasmic alpha-glycerol 3-phosphate dehydrogenase from the pectoral muscle of the fruit bat, Eidolon helvum (2003), J. Biochem. Mol. Biol., 36, 159-166.
[Pahlman 2002] Pahlman, I.L.; Larsson, C.; Averet, N.; Bunoust, O.; Boubekeur, S.; Gustafsson, L.; Rigoulet, M. Kinetic regulation of the mitochondrial glycerol-3-phosphate dehydrogenase by the external NADH dehydrogenase in Saccharomyces cerevisiae (2002), J. Biol. Chem., 277, 27991-27995.
[Berrada 2002] Berrada, W.; Naya, A.; Iddar, A.; Bourhim, N. Purification and characterization of cytosolic glycerol-3-phosphate dehydrogenase from skeletal muscle of jerboa (Jaculus orientalis) (2002), Mol. Cell. Biochem., 231, 117-127.
[Kumar 2011] Kumar, S.; Kalyanasundaram, G.T.; Gummadi, S.N. Differential response of the catalase, superoxide dismutase and glycerol-3-phosphate dehydrogenase to different environmental stresses in Debaryomyces nepalensis NCYC 3413 (2011), Curr. Microbiol., 62, 382-387.
[Carmon 2010] Carmon, A.; Chien, J.; Sullivan, D.; MacIntyre, R. The alpha glycerophosphate cycle in Drosophila melanogaster V. molecular analysis of alpha glycerophosphate dehydrogenase and alpha glycerophosphate oxidase mutants (2010), J. Hered., 101, 218-224.
[Gao 2011] Gao, Y.Z.; Jiang, Y.; Wu, X.; Bai, C.Y.; Pan, Y.C.; Sun, Y.Z. Molecular characteristics and expression profiles of glycerol-3-phosphate dehydrogenase 1 (GPD1) gene in pig (2011), Mol. Biol. Rep., 38, 1875-1881.
[Kota 2010] Kota, V.; Rai, P.; Weitzel, J.M.; Middendorff, R.; Bhande, S.S.; Shivaji, S. Role of glycerol-3-phosphate dehydrogenase 2 in mouse sperm capacitation (2010), Mol. Reprod. Dev., 77, 773-783.
[Alarcon 2012] Alarcon, D.A.; Nandi, M.; Carpena, X.; Fita, I.; Loewen, P.C. Structure of glycerol-3-phosphate dehydrogenase (GPD1) from Saccharomyces cerevisiae at 2.45 A resolution (2012), Acta Crystallogr. Sect. F, 68, 1279-1283.
[Fan 2011] Fan, Y.; Wang, X.; Deng, C.; Huang, Y.; Wang, L.; Chen, W.; Liang, C.; Li, X.; Wu, Z.; Yu, X. Molecular cloning, expression, and immunolocalization of the NAD+-dependent glycerol 3-phosphate dehydrogenase (GPD) from Clonorchis sinensis (2011), Parasitol. Res., 109, 621-626.
[de la Roche 2012] de la Roche, M.; Tessier, S.N.; Storey, K.B. Structural and functional properties of glycerol-3-phosphate dehydrogenase from a mammalian hibernator (2012), Protein J., 31, 109-119.
[Chen 2011] Chen, H.; Lao, Y.M.; Jiang, J.G. Effects of salinities on the gene expression of a (NAD+)-dependent glycerol-3-phosphate dehydrogenase in Dunaliella salina (2011), Sci. Total Environ., 409, 1291-1297.
[Mizushima 2016] Mizushima, D.; Iwata, H.; Ishimaki, Y.; Ogihara, J.; Kato, J.; Kasumi, T. Two glycerol 3-phosphate dehydrogenase isogenes from Candida versatilis SN-18 play an important role in glycerol biosynthesis under osmotic stress (2016), J. Biosci. Bioeng., 121, 523-529.
[Stroppa 2014] Stroppa, M.M.; Carriazo, C.S.; Gerez de Burgos, N.M.; Garcia, B.A. Daily variations in the glycerol-3-phosphate dehydrogenase isoforms expression in Triatoma infestans flight muscles (2014), Am. J. Trop. Med. Hyg., 91, 399-405.
[Reyes 2016a] Reyes, A.C.; Amyes, T.L.; Richard, J.P. Enzyme architecture: a startling role for Asn270 in glycerol 3-phosphate dehydrogenase-catalyzed hydride transfer (2016), Biochemistry, 55, 1429-1432.
[Ruberto 2016] Ruberto, A.A.; Childers, C.L.; Storey, K.B. Purification and properties of glycerol-3-phosphate dehydrogenase from the liver of the hibernating ground squirrel, Urocitellus richardsonii (2016), Comp. Biochem. Physiol. B, 202, 48-55.
[Yang 2017] Yang, H.; Chen, H.; Hao, G.; Mei, T.; Zhang, H.; Chen, W.; Chen, Y. Increased fatty acid accumulation following overexpression of glycerol-3-phosphate dehydrogenase and suppression of beta-oxidation in oleaginous fungus Mortierella alpina (2017), Eur. J. Lipid Sci. Technol., 119, n/a 1600113.
[Casais-Molina 2016] Casais-Molina, M.; Peraza-Echeverria, S.; Echevarria-Machado, I.; Herrera-Valencia, V. Expression of Chlamydomonas reinhardtii CrGPDH2 and CrGPDH3 cDNAs in yeast reveals that they encode functional glycerol-3-phosphate dehydrogenases involved in glycerol production and osmotic stress tolerance (2016), J. Appl. Phycol., 28, 219-226.
[Singh 2016] Singh, V.; Singh, P.K.; Siddiqui, A.; Singh, S.; Banday, Z.Z.; Nandi, A.K. Over-expression of Arabidopsis thaliana SFD1/GLY1, the gene encoding plastid localized glycerol-3-phosphate dehydrogenase, increases plastidic lipid content in transgenic rice plants (2016), J. Plant Res., 129, 285-293.
[Guadalupe-Medina 2014] Guadalupe-Medina, V.; Metz, B.; Oud, B.; van Der Graaf, C.M.; Mans, R.; Pronk, J.T.; van Maris, A.J. Evolutionary engineering of a glycerol-3-phosphate dehydrogenase-negative, acetate-reducing Saccharomyces cerevisiae strain enables anaerobic growth at high glucose concentrations (2014), Microb. Biotechnol., 7, 44-53.
[Cai 2013] Cai, M.; He, L.H.; Yu, T.Y. Molecular clone and expression of a NAD+-dependent glycerol-3-phosphate dehydrogenase isozyme gene from the halotolerant alga Dunaliella salina (2013), PLoS ONE, 8, e62287.
[Oliveira 2014] Oliveira, B.M.; Barrio, E.; Querol, A.; Perez-Torrado, R. Enhanced enzymatic activity of glycerol-3-phosphate dehydrogenase from the cryophilic Saccharomyces kudriavzevii (2014), PLoS ONE, 9, e87290.
[Chhikara 2018] Chhikara, S.; Abdullah, H.M.; Akbari, P.; Schnell, D.; Dhankher, O.P. Engineering Camelina sativa (L.) Crantz for enhanced oil and seed yields by combining diacylglycerol acyltransferase1 and glycerol-3-phosphate dehydrogenase expression (2018), Plant Biotechnol. J., 16, 1034-1045 .
[Li 2019] Li, H.; Rai, M.; Buddika, K.; Sterrett, M.; Luhur, A.; Mahmoudzadeh, N.; Julick, C.; Pletcher, R.; Chawla, G.; Gosney, C.; Burton, A.; Karty, J.; Montooth, K.; Sokol, N.; Tennessen, J. Lactate dehydrogenase and glycerol-3-phosphate dehydrogenase cooperatively regulate growth and carbohydrate metabolism during Drosophila melanogaster larval development (2019), Development, 146, dev175315 .
[Zhou 2017] Zhou, C.; Yu, J.; Wang, M.; Yang, J.; Xiong, H.; Huang, H.; Wu, D.; Hu, S.; Wang, Y.; Chen, X.Z.; Tang, J. Identification of glycerol-3-phosphate dehydrogenase 1 as a tumour suppressor in human breast cancer (2017), Oncotarget, 8, 101309 .
[Zhao 2018] Zhao, Y.; Li, X.; Wang, F.; Zhao, X.; Gao, Y.; Zhao, C.; He, L.; Li, Z.; Xu, J. Glycerol-3-phosphate dehydrogenase (GPDH) gene family in Zea mays L. Identification, subcellular localization, and transcriptional responses to abiotic stresses (2018), PLoS ONE, 13, e0200357 .